Ortholog: zinc finger and BTB domain-containing protein 24
KEGG ortholog K10503
Symbol: ZBTB24, BIF1

Diseases:
- Immunodeficiency-centromeric instability-facial anomalies syndrome (H02308)

Functional classification:
- KEGG Orthology (KO) > Brite Hierarchies > Protein families: genetic information processing > Transcription factors
- KEGG Orthology (KO) > Brite Hierarchies > Protein families: genetic information processing > Ubiquitin system
- Transcription factors > Eukaryotic type > Zinc finger > Cys2His2 BTB-ZF factors
- Ubiquitin system > Ubiquitin ligases (E3) > Multi subunit type E3 > Cul3 complex > Adoptor and target recognizing subunit (BTB)

Genes in model organisms:
- Homo sapiens (human): ZBTB24
- Mus musculus (house mouse): Zbtb24
- Rattus norvegicus (rat): Zbtb24
- Danio rerio (zebrafish): zbtb24

References:
- Liang J et al. Downregulation of ZBTB24 hampers the G0/1- to S-phase cell-cycle transition via upregulating the expression of IRF-4 in human B cells. Genes Immun 17:276-82 (2016) doi:10.1038/gene.2016.18
